A compound

Properties
- Formula: C40H56O
- Exact mass: 552.4331
- Mol weight: 552.87

Reactions
- 1-Hydroxy-1,2-dihydrolycopene + Acceptor <=> this compound + Reduced acceptor (R07520, EC 1.3.99.27)
- this compound + S-Adenosyl-L-methionine <=> Anhydrorhodovibrin + S-Adenosyl-L-homocysteine (R07521, EC 2.1.1.210)

Pathways
- Carotenoid biosynthesis (map00906)
- Metabolic pathways (map01100)
- Biosynthesis of secondary metabolites (map01110)

Modules
- Spirilloxanthin biosynthesis, bacteria, lycopene => spirilloxanthin (M01039)

Classification
- Lipids > PR  Prenol lipids > PR01 Isoprenoids > PR0107 C40 isoprenoids (tetraterpenes)

This compound is 3,4-Dehydrorhodopin.
KEGG compound C15874
Also called: 3,4-Didehydrorhodopin; 1-Hydroxy-3,4-didehydro-1,2-dihydrolycopene

Cross-references
- PubChem: 47205194
- ChEBI: 62481
- LIPIDMAPS: LMPR01070115
- J-GLOBAL: J14.063E
